ELOVL1, ELOVL fatty acid elongase 1 (Macaca mulatta)

Lipid-related gene in the LIPID MAPS Proteome Database (LMP014050). Gene ID 700557. UniProt F7FUS0.

Alternate names: elongation of very long chain fatty acids protein 1;
Map Location: chromosome:1
EC Number: 2.3.1.199
Catalytic Activity: A very-long-chain acyl-CoA + malonyl-CoA = CoA + a very-long-chain 3-oxoacyl-CoA + CO(2).
Similarity: Belongs to the ELO family.
KEGG pathways: Fatty acid elongation
GO function: fatty acid elongase activity (IEA)
GO process: fatty acid elongation, monounsaturated fatty acid (IEA); fatty acid elongation, saturated fatty acid (IEA); sphingolipid biosynthetic process (IEA); very long-chain fatty acid biosynthetic process (IEA)
GO component: endoplasmic reticulum (IEA); integral component of membrane (IEA)
Domains: ELO family